Pyridoxal 5'-phosphate biosynthesis in Halalkalibacterium halodurans (strain ATCC BAA-125 / DSM 18197 / FERM 7344 / JCM 9153 / C-125) (Bacillus halodurans)

Class: Cofactor biosynthesis

Member: Pyridoxal 5'-phosphate synthase subunit PdxS, gene pdxS (BH0022), UniProt Q9KGN6, EC 4.3.3.6
  aldehydo-D-ribose 5-phosphate + D-glyceraldehyde 3-phosphate + L-glutamine = pyridoxal 5'-phosphate + L-glutamate + phosphate + 3 H2O + H(+) [RHEA:31507]
  Evidence for the pathway: by sequence model
Member: Pyridoxal 5'-phosphate synthase subunit PdxT, gene pdxT (BH0023), UniProt Q9KGN5, EC 4.3.3.6, 3.5.1.2
  aldehydo-D-ribose 5-phosphate + D-glyceraldehyde 3-phosphate + L-glutamine = pyridoxal 5'-phosphate + L-glutamate + phosphate + 3 H2O + H(+) [RHEA:31507]
  L-glutamine + H2O = L-glutamate + NH4(+) [RHEA:15889]
  Function: Catalyzes the hydrolysis of glutamine to glutamate and ammonia as part of the biosynthesis of pyridoxal 5'-phosphate. The resulting ammonia molecule is channeled to the active site of PdxS.
  Evidence for the pathway: by sequence model
